HOXB2 (homeobox B2)
Signalling relations curated in SPIKE. Organism: Homo sapiens.

Upstream: ZBTB16 regulates (effect not stated) HOXB2 by transcription regulation [Ivins 2003, PMID 12802276]